MNXR107784: S-adenosyl-L-methionine:pyridine N-methyltransferase

Reaction: S-adenosyl-L-homocysteine (MNXM1102167) + N-methylpyridinium (MNXM2266) = pyridine (MNXM1292) + S-adenosyl-L-methionine (MNXM1363767)
Mass and charge balanced.
EC numbers: 2.1.1.87 (pyridine N-methyltransferase)

The same reaction in each source database:
- KEGG R02862 (S-adenosyl-L-methionine:pyridine N-methyltransferase): S-Adenosyl-L-methionine + Pyridine <=> S-Adenosyl-L-homocysteine + N-Methylpyridinium
- MetaCyc PYRIDINE-N-METHYLTRANSFERASE-RXN: S-adenosyl-L-methionine + pyridine => S-adenosyl-L-homocysteine + N-Methylpyridinium
- Rhea 16893: pyridine + S-adenosyl-L-methionine = N-methylpyridinium + S-adenosyl-L-homocysteine
- ModelSEED rxn02054 (S-Adenosyl-L-methionine:pyridine N-methyltransferase; R02862; S-adenosyl-L-methionine:pyridine N-methyltransferase; pyridine N-methyltransferase; pyridine methyltransferase): S-Adenosyl-L-methionine + Pyridine = S-Adenosyl-homocysteine + N-Methylpyridinium
